MNXR121592: reaction in the MetaNetX namespace

Reaction: UDP (MNXM1102128) + beta-D-galactosyl-cholate (MNXM167289) = UDP-alpha-D-galactose (MNXM1104754) + cholate (MNXM1371683)
Mass and charge balanced.
Compounds:
- UDP (MNXM1102128; chebi:58223), C9H11N2O12P2, charge -3, SMILES O=C1C=CN([C@@H]2O[C@H](COP(=O)([O-])OP(=O)([O-])[O-])[C@@H](O)[C@H]2O)C(=O)N1
- beta-D-galactosyl-cholate (MNXM167289; metacycM:CPD-19691), C30H50O10, charge 0, SMILES C[C@H](CCC(=O)O[C@@H]1O[C@H](CO)[C@H](O)[C@H](O)[C@H]1O)[C@H]1CC[C@H]2[C@@H]3[C@H](O)C[C@@H]4C[C@H](O)CC[C@]4(C)[C@H]3C[C@H](O)[C@]12C
- UDP-alpha-D-galactose (MNXM1104754; chebi:66914), C15H22N2O17P2, charge -2, SMILES O=C1C=CN([C@@H]2O[C@H](COP(=O)([O-])OP(=O)([O-])O[C@H]3O[C@H](CO)[C@H](O)[C@H](O)[C@H]3O)[C@@H](O)[C@H]2O)C(=O)N1
- cholate (MNXM1371683; chebi:29747), C24H39O5, charge -1, SMILES C[C@H](CCC(=O)[O-])[C@H]1CC[C@H]2[C@@H]3[C@H](O)C[C@@H]4C[C@H](O)CC[C@]4(C)[C@H]3C[C@H](O)[C@]12C
EC numbers: 2.4.1.M19

The same reaction in each source database:
- MetaCyc RXN-18317: UDP-alpha-D-galactose + cholate => beta-D-galactosyl-cholate + UDP
- ModelSEED rxn44028: H+ + Cholate + UDP-D-galactopyranose = UDP + beta-D-galactosyl-cholate
